Category: Channels;Chloride_channels;Tweety
Organism: Homo sapiens
Source: Almen2009, classes

Members (3):
- TTYH1, TTYH2, TTYH3